Organism: Homo sapiens
Source: miRTarBase
Content: experimentally tested microRNA to target interactions; genes are those of the organism named

Repressed targets with strong evidence (1):
- SNCG (synuclein gamma): Luciferase reporter assay, qRT-PCR, Western blot (site AUUCCAAAUAAAACUUGAGCCCA); PMID 24040069

Weak evidence from HITS-CLIP, PMID 19536157 (7):
- GRK1 (G protein-coupled receptor kinase 1)
- GDE1 (glycerophosphodiester phosphodiesterase 1)
- ALDH5A1 (aldehyde dehydrogenase 5 family member A1)
- ACOT2 (acyl-CoA thioesterase 2)
- SKIDA1 (SKI/DACH domain containing 1)
- ITPKB (inositol-trisphosphate 3-kinase B)
- YPEL1 (yippee like 1)

Weak evidence from HITS-CLIP, PMID 23313552 (2):
FNDC3B GOLGA3

Weak evidence from HITS-CLIP, PMID 23706177 (1):
TMEM120B

Weak evidence from HITS-CLIP, PMID 23824327 (26):
BPNT1, MGST3, DRAXIN, LAX1, ADK, RIPOR2, ZNF419, IFT38, SLC35E4, PRKAR2A, SBNO1, ZNF785, SLC6A8, UBE2D4, SH3D19, METTL27, AP5B1, PRPSAP1, RUSC2, CHST3, BDP1, EXOSC2, TIMM8A, WDFY2, HIP1,
PHAX

Weak evidence from HITS-CLIP, PMID 24906430 (1):
- RAB7A (RAB7A, member RAS oncogene family)

Weak evidence from PAR-CLIP, PMID 20371350 (5):
CPNE5 ID4 ZCCHC14 PLAGL2 CC2D1B

Weak evidence from PAR-CLIP, PMID 21572407 (6):
G3BP1, GIGYF1, KLHL15, PLIN5, SRSF9, UBE2D2

Weak evidence from PAR-CLIP, PMID 22012620 (2):
- PLBD2 (phospholipase B domain containing 2)
- TPD52L3 (TPD52 like 3)

Weak evidence from PAR-CLIP, PMID 22100165 (1):
RPS6KA5

Weak evidence from PAR-CLIP, PMID 23446348 (2):
F2, GPX1

Weak evidence from PAR-CLIP, PMID 23592263 (13):
- DUSP7 (dual specificity phosphatase 7)
- STEAP3 (STEAP3 metalloreductase)
- AMOTL2 (angiomotin like 2)
- FDX1 (ferredoxin 1)
- ZNF875 (zinc finger protein 875)
- NEGR1 (neuronal growth regulator 1)
- MEN1 (menin 1)
- EMP1 (epithelial membrane protein 1)
- SRCIN1 (SRC kinase signaling inhibitor 1)
- EIF5AL1 (eukaryotic translation initiation factor 5A like 1)
- EDARADD (EDAR associated via death domain)
- TRIM44 (TRIM family member 44)
- SETD5 (SET domain containing 5)

Weak evidence from PAR-CLIP, PMID 26701625 (13):
- APOBEC3C (apolipoprotein B mRNA editing enzyme catalytic subunit 3C)
- ARHGDIA (Rho GDP dissociation inhibitor alpha)
- BAP1 (BRCA1 associated deubiquitinase 1)
- EREG (epiregulin)
- HSD3B7 (hydroxy-delta-5-steroid dehydrogenase, 3 beta- and steroid delta-isomerase 7)
- INAFM1 (InaF motif containing 1)
- LMNB2 (lamin B2)
- PKMYT1 (protein kinase, membrane associated tyrosine/threonine 1)
- PLEKHM1 (pleckstrin homology and RUN domain containing M1)
- PRSS8 (serine protease 8)
- RALY (RALY heterogeneous nuclear ribonucleoprotein)
- SF1 (splicing factor 1)
- TOMM40 (translocase of outer mitochondrial membrane 40)

Weak evidence from PAR-CLIP, PMID 27292025 (3):
- MIEF2 (mitochondrial elongation factor 2)
- NTMT1 (N-terminal Xaa-Pro-Lys N-methyltransferase 1)
- RAB5C (RAB5C, member RAS oncogene family)

microRNA: hsa-miR-4437
